Glyceraldehyde
Bos taurus, Comparative Toxicogenomics Database, MeSH D005985

Glyceraldehyde results in increased metabolism of protein:
- ALB (PMID 20561512)

Interactions in context:
- Fenton's reagent promotes the reaction [Glyceraldehyde results in increased metabolism of ALB protein] (PMID 20561512)
